Pathway: (R)-pantothenate biosynthesis
Organism: Paramagnetospirillum magneticum (strain ATCC 700264 / AMB-1) (Magnetospirillum magneticum)

Class: Cofactor biosynthesis

Sub-pathway: (R)-pantoate from 3-methyl-2-oxobutanoate
Step 1 of 2: 3-methyl-2-oxobutanoate hydroxymethyltransferase, gene panB (amb4370), UniProt Q2VZ01, EC 2.1.2.11
  (6R)-5,10-methylene-5,6,7,8-tetrahydrofolate + 3-methyl-2-oxobutanoate + H2O = 2-dehydropantoate + (6S)-5,6,7,8-tetrahydrofolate [RHEA:11824]
  Cofactors: Mg(2+)
  Location: Cytoplasm
  Function: Catalyzes the reversible reaction in which hydroxymethyl group from 5,10-methylenetetrahydrofolate is transferred onto alpha-ketoisovalerate to form ketopantoate.
  Evidence for the pathway: by sequence model

Sub-pathway: beta-alanine from L-aspartate
Step 1 of 1: Aspartate 1-decarboxylase, gene panD (amb4022), UniProt Q2VZZ9, EC 4.1.1.11
  L-aspartate + H(+) = beta-alanine + CO2 [RHEA:19497]
  Cofactors: pyruvate
  Location: Cytoplasm
  Evidence for the pathway: by sequence model

Sub-pathway: (R)-pantothenate from (R)-pantoate and beta-alanine
Step 1 of 1: Pantothenate synthetase, gene panC (amb4371), UniProt Q2VZ00, EC 6.3.2.1
  (R)-pantoate + beta-alanine + ATP = (R)-pantothenate + AMP + diphosphate + H(+) [RHEA:10912]
  Location: Cytoplasm
  Evidence for the pathway: by sequence model
